Schematic of Scenario D– The ‘entwined pathway’ approach of repair choice
Mechanistic modelling supports entwined rather than exclusively competitive DNA double-strand break repair pathway. S. P. Ingram, et al. Sci Rep. 2019;9:6359. PMC6478946, Figure 5

Schematic of Scenario D– The ‘entwined pathway’ approach of repair choice. Positions 1–6 represent steps along the DNA DSB repair pathway. (1) Radiation induces DSB damage. (2) Due to its high abundance and affinity for DNA ends, on average Ku provides the first response to the DSB. (3) DNA-PKcs can attach in a Ku-dependent manner and/or MRN can co-localise with Ku/DNA-PKcs. (4.1) Either the DNA-PK synapsis can be stabilised allowing for NHEJ repair to follow or the DNA-PK complex can dissociate through either autophosphorylation or RNF138 ubiquitylation. (4.2) Either NHEJ can be attempted again by the recruitment of Ku and then DNA-PKcs, or steps can be taken towards resected-mediated repair. (5) RNF138 is recruited in an MRN dependent manner. (6) RNF138 prohibits Ku attachment providing enough time for CtIP resection to take place and HR repair to follow. As the repair model is Monte Carlo-based, with various progression points at each step, the above is one possible repair route available in the entwined pathway model. However, this route has been demonstrated to be important for matching protein recruitment kinetics (Fig. ) and highlights an NHEJ and HR symbiotic relationship.
